Flutamide
Pimephales promelas, Comparative Toxicogenomics Database, MeSH D005485

Flutamide results in decreased expression of mRNA:
- AMH, AR, DDX4, DMRT1, ESR1, GHR, IGF1, IGF1R, NR3C1, NR5A1, THRA, THRB (PMID 17222921)

Flutamide affects the expression of mRNA:
- CYP17A1, ESR2, HSD17B1 (PMID 17222921)
- CYP11A, FSHR (PMID 25564424)

Flutamide results in increased expression of mRNA:
- CYP19A1A, CYP19B, GH1, HSD11B1 (PMID 17222921)
